Mammalian Hippo pathway signaling
WW Domain-Containing Proteins YAP and TAZ in the Hippo Pathway as Key Regulators in Stemness Maintenance, Tissue Homeostasis, and Tumorigenesis. Yu-An Chen, et al. Front Oncol. 2019;9:60. PMC6378284, F2

The mammalian Hippo pathway signaling. Various signal stimulators activate the Hippo pathway, which includes GPCR, cell junction and ECM proteins, and soluble factors. These signals regulate the phosphorylation of MST1/2 and LATS1/2 kinases to further induce YAP/TAZ activation. Without the upstream signals, KIBRA interacts with NF2 to promote the pathway activity. Also, NF2 and MAPK4s directly interact with LAST1/2 and promote LATS1/2 phosphorylation (pLATS1/2). Then, pLATS1/2 phosphorylates YAP/TAZ. And, the phosphorylated YAP/TAZ presents a 14-3-3 biding site and SCFβTrCP specific recognition site, which causes cytoplasmic retention of YAP/TAZ and results in YAP/TAZ degradation. YAP protein is also degraded via autophagy. VGLL4 acts as a transcriptional repressor by competing with YAP/TAZ for binding TEADs. Unphosphorylated YAP/TAZ complex translocates into the nucleus, and acts as transcription coactivators by forming complexes with various transcriptional factors, such as TEADs. Binding of YAP/TAZ with TEAD prevents VGLL4 from associating with the complex, and consequently drives the expression of numerous genes which are related to cell proliferation, survival, and migration. The signaling outcome includes induction of cell cycle regulator cyclin E, cell-death inhibitor Diap1, connective tissue growth factor (CTGF), and fibroblast growth factor (FGF1), and etc.

Automatic matches of the figure's words to Homo sapiens gene names (unchecked): MST1, NF2, LATS1, LATS2, VGLL4, FGF1
